Possible Homo sapiens genes, matched automatically to the figure's text: AIMP2, ANGPT2, VPS51, GNAQ, GNA11, GNA14, GNA15, PLCB1, PLCB2, PLCB3, PLCB4, PRRT2, PRKCA, PRKCB, PRKCD, PRKCE, PRKCG, PRKCH, PRKCI, PRKCQ, PRKCZ, PRKD3, EPHB2, MAPK1, MAPK3, MAPK11, MAPK12, MAPK13, MAPK14, MAPK8, MAPK9, MAPK10, CRK, GRAP2, AHSA1, POLDIP2, NFKB1

Caption: The signalling pathways of AT1R. Upon activation, the AT1R predominantly couples with the Gq/11 protein, thereby stimulating PLC to hydrolyze PIP2 into IP3 and DAG. IP3 triggers the release of calcium from intracellular stores, whereas DAG activates PKC. These signalling events subsequently lead to the generation of ROS via the activation of NADPH oxidase, a pivotal enzyme implicated in oxidative stress. ROS can further activate NF‐κB, a transcription factor that modulates the expression of pro‐inflammatory cytokines and other genes associated with cellular stress responses. Moreover, AT1 receptor activation also stimulates the MAPK pathway, encompassing ERK, JNK and p38 MAPK
Paper: AT1R in Central Nervous System Disorders: Unveiling Novel Mechanisms and Therapeutic Avenues for Addiction. Jianan Lv, et al. Addict Biol. 2026 Apr;31(4). PMC13077670, F2
Pathway figure: Signalling pathways of AT1R
